kcna2a (ZFIN:ZDB-GENE-131113-1)
GO-CAM causal activity model. Organism: Danio rerio.

Annotated activities:
- kcna2a acts causally upstream of or within sleep [mutant phenotype: PMID 28223099]